Model of apoptotic signaling pathway linking potassium deprivation to c-Jun activation: site of the protective action of ZnEgr1
A Dominant Negative Inhibitor of the Egr Family of Transcription Regulatory Factors Suppresses Cerebellar Granule Cell Apoptosis by Blocking c-Jun Activation. Yechiel Levkovitz, et al. J Neurosci. 2001 Aug 15;21(16):5893-5901. PMC6763154, Fig. 7

Model of apoptotic signaling pathway linking potassium deprivation to c-Jun activation: site of the protective action of ZnEgr1. As shown in this schematic diagram, our findings indicate that ZnEgr protects granule cells from apoptosis induced by potassium deprivation by suppressing c-Jun activation. Because ZnEgr1 does not protect against the apoptotic effects of c-Jun(Asp), we infer that it acts upstream of c-Jun activation. This inference is corroborated by studies demonstrating that ZnEgr1 blocks c-Jun activation triggered by potassium deprivation. Furthermore, we have placed ZnEgr1 downstream of MEKKs because it blocks the ability of MEKK1 to stimulate c-Jun activation and induce apoptosis. Because these findings indicate that Egr1 or other Egr family members are necessary for mediating c-Jun activation by MEKK1, but Egr1 is not sufficient to stimulate c-Jun reporter activity on its own, we hypothesize that it acts in concert with JNK kinases downstream of MEKKs to activate c-Jun. Thus, according to this model, MEKK1 is able to stimulate c-Jun by triggering both induction of Egr proteins and activation of JNKs.

Candidate Homo sapiens genes, from OCR of the figure and alias matching: EGR2, EGR3, EGR1, EGR4, JUN
